Reaction: N-acetyl-D-glucosamine (MNXM1105935) + [Protein]-L-serine (MNXM728740) = [Protein]-3-O-(N-acetyl-D-glucosaminyl)-L-serine (MNXM727789) + H2O (WATER)
Mass and charge balanced.
Compounds:
- N-acetyl-D-glucosamine (MNXM1105935; chebi:506227), C8H15NO6, charge 0, SMILES CC(=O)N[C@H]1C(O)O[C@H](CO)[C@@H](O)[C@@H]1O
- [Protein]-L-serine (MNXM728740; keggC:C02189), C4H6N2O3*2, charge 0, SMILES [*]NC(=O)[C@H](CO)NC([*])=O
- [Protein]-3-O-(N-acetyl-D-glucosaminyl)-L-serine (MNXM727789; keggC:C19802), C12H19N3O8*2, charge 0, SMILES [*]NC(=O)[C@H](CO[C@@H]1O[C@H](CO)[C@@H](O)[C@H](O)[C@H]1NC(C)=O)NC([*])=O
- H2O (WATER; mnx:WATER), H2O, charge 0, SMILES [H]O[H]

The same reaction in each source database:
- KEGG: [Protein]-3-O-(N-acetyl-D-glucosaminyl)-L-serine + H2O <=> [Protein]-L-serine + N-Acetyl-D-glucosamine

Names: [protein]-3-O-(N-acetyl-D-glucosaminyl)-L-serine N-acetylglucosaminyl hydrolase; protein O-GlcNAcase
EC numbers: 3.2.1.169 (protein O-GlcNAcase)
Source identifiers: KEGG R09672
MetaNetX MNXR113086
